# myo-inositol catabolism protein IolS
KEGG ortholog K06607
Symbol: iolS
EC: 1.1.1.-

[Functional classification]
KEGG Orthology (KO) > Not Included in Pathway or Brite > Unclassified: metabolism > Enzymes with EC numbers

[Genes in model organisms]
Bacillus subtilis subsp. subtilis 168: yccK, iolS

[Cross-references]
COG: COG0667

[References]
Yoshida KI et al. Organization and transcription of the myo-inositol operon, iol, of Bacillus subtilis. J Bacteriol 179:4591-8 (1997) PMID:9226270
